Organisms with evidence: Thalictrum flavum, Eschscholzia californica, Berberis Wilsoniae, Berberis, Papaver somniferum, Thalictrum flavum
Source: PlantCyc 17.0

Reaction steps:
1. dioxygen + (S)-reticuline => H+ + hydrogen peroxide + (S)-scoulerine (EC 1.21.3.3)
   enzyme: reticuline oxidase [Papaver somniferum], encoded by BBE1; evidence: PMID 8972604. Note: In Papaver somniferum (opium poppy) and related species, (S)-reticuline serves as a branch-point intermediate in the biosynthesis of numerous isoquinoline alkaloids. The berberine bridge enzyme (BBE) catalyzes the stereospecific conversion of the N-methyl moiety of (S)-reticuline into the berberine bridge carbon of (S)-scoulerine. The Papaver somniferum genome contains three copies of BBE genes. However, two of them contain frame shift mutations. The bbe1 gene appears to be the only one that is expressed in plants and cultured cells. The gene is expressed in roots and stems of mature plants and in seedlings within 3 d after germination. Rapid and transient BBE mRNA accumulation occurred after treatment with a fungal elicitor or with methyl jasmonate. Sequence analysis suggests that the enzyme binds an FAD cofactor at a histidine residue. The putative flavin-binding consensus sequence for a covalently flavinylated His is found near the N terminus.
   enzyme: berberine bridge enzyme [Eschscholzia californica], encoded by BBE; evidence: PMID 19570558, 1946465. Note: A berberine bridge enzyme has been purified from Eschscholzia californica, and the corresponding cDNA cloned. The enzyme is stereo-specific. Only (S)-reticuline, not (R)-reticuline, can be accepted as a substrate. The enzyme catalyzes the oxidation of stereospecific oxidation and carbon–carbon bond formation of (S)-reticuline to (S)-scoulerine. In addition the enzyme can further oxidize (S)-scoulerine to the deeply red protoberberine alkaloid dehydroscoulerine at a much lower rate of conversion,.
   enzyme: berberine bridge enzyme [Thalictrum flavum], encoded by BBE; evidence: PMID 15722473. Note: A cDNA clone was isolated from cell suspension cultures of Thalictrum flavum and recombinantly expressed and functionally characterized. The enzyme catalyzed the conversion of (S)-reticuline to S-scoulerine and a further oxidation to dehydroscoulerine.
   enzyme: (S)-reticuline:oxygen oxidoreductase [Berberis beaniana], gene not recorded (protein berberine bridge enzyme); inhibited by o-phenanthroline, diethyldithiocarbamate, berberine, jatrorrhizine, (S)-norreticuline, EDTA, (S)-scoulerine, (S)-coreximine; located in vacuole; evidence: PMID 12430014, 11722125, 1946465. Note: Immunocytological localization of berberine bridge enzyme (BBE) from different Berberis species, Papaver somniferum and E. californica indicates the enzyme is compartmented within distinct vesicles. The vesicles are most likely originated from ER and are finally fused with the central vacuole. Studies in opium poppy (Papaver somniferum) suggest that the enzyme is active only prior to its entry into the vacuole since the vacuolar pH is below the functional range for BBE. The cDNA of BBE was cloned from E. californica.
2. (S)-scoulerine + dioxygen + H+ => dehydroscoulerine + hydrogen peroxide (EC 1.21.3)
   enzyme: tetrahydroprotoberberine synthase [Eschscholzia californica], encoded by BBE; evidence: PMID 19570558, 1946465. Note: A berberine bridge enzyme has been purified from Eschscholzia californica, and the corresponding cDNA cloned. The enzyme is stereo-specific. Only (S)-reticuline, not (R)-reticuline, can be accepted as a substrate. The enzyme catalyzes the oxidation of stereospecific oxidation and carbon–carbon bond formation of (S)-reticuline to (S)-scoulerine. In addition the enzyme can further oxidize (S)-scoulerine to the deeply red protoberberine alkaloid dehydroscoulerine at a much lower rate of conversion,.
   enzyme: (S)-scoulerine oxidase [Thalictrum flavum], encoded by BBE; evidence: PMID 15722473. Note: A cDNA clone was isolated from cell suspension cultures of Thalictrum flavum and recombinantly expressed and functionally characterized. The enzyme catalyzed the conversion of (S)-reticuline to S-scoulerine and a further oxidation to dehydroscoulerine.

Genes (2): BBE1, BBE

Pathway name: dehydroscoulerine biosynthesis

Identifier: PWY-6337
Pathway class: Isoquinoline and Benzylisoquinoline Alkaloid Biosynthesis
Expected taxonomic range: Viridiplantae
References: PMID 19570558, 12602874, 11842172

Summary:
Cytotoxic benzophenanthridine alkaloids are accumulated in certain species of Papaveraceae in response to pathogenic attack and, therefore, function as phytoalexins. Eschscholzia californica California poppy root cultures produce a variety of benzophenanthridine alkaloids, such as sanguinarine, chelirubine and macarpine, with potent biological activity [PMID 12602874]. The accumulation of benzophenanthridine alkaloids and the enzyme activity during diseased states emphasizes the integral role of the berberine bridge enzyme in the plant response to pathogens [PMID 1946465]. Several studies involving the introduction of sense and antisense construct of genes of benzophenanthridine alkaloid metabolism have helped in getting a clearer picture and thereby improve approaches to metabolic engineering of benzophenanthridine alkaloid pathways [PMID 11842172].
